Reaction: beta-D-sedoheptulopyranose (MNXM1364232) + ATP (MNXM3) = H(+) (MNXM1) + ADP (MNXM40333) + D-sedoheptulose 7-phosphate (MNXM733314)
Mass and charge balanced.
Compounds:
- beta-D-sedoheptulopyranose (MNXM1364232; chebi:27520), C7H14O7, charge 0, SMILES OC[C@H]1O[C@](O)(CO)[C@@H](O)[C@H](O)[C@@H]1O
- ATP (MNXM3; chebi:30616), C10H12N5O13P3, charge -4, SMILES NC1=NC=NC2=C1N=CN2[C@@H]1O[C@H](COP(=O)([O-])OP(=O)([O-])OP(=O)([O-])[O-])[C@@H](O)[C@H]1O
- H(+) (MNXM1; mnx:PROTON), H, charge 1, SMILES [H+]
- ADP (MNXM40333; chebi:456216), C10H12N5O10P2, charge -3, SMILES NC1=NC=NC2=C1N=CN2[C@@H]1O[C@H](COP(=O)([O-])OP(=O)([O-])[O-])[C@@H](O)[C@H]1O
- D-sedoheptulose 7-phosphate (MNXM733314; chebi:57483), C7H13O10P, charge -2, SMILES O=C(CO)[C@@H](O)[C@H](O)[C@H](O)[C@H](O)COP(=O)([O-])[O-]

The same reaction in each source database:
- KEGG: ATP + Sedoheptulose <=> ADP + Sedoheptulose 7-phosphate
- ModelSEED: ATP + beta-D-Sedoheptulose = ADP + H+ + Sedoheptulose7-phosphate

Names: ATP:sedoheptulose 7-phosphate; R01844; sedoheptulokinase
EC numbers: 2.7.1.14 (sedoheptulokinase)
Source identifiers: KEGG R01844, ModelSEED rxn15272
MetaNetX MNXR147449
